Reaction: 5-Hydroxytryptophol (MNXM8173) [side 1] = 5-Hydroxytryptophol (MNXM8173) [side 2]
Mass and charge balanced. Transport between compartments.
Compounds:
- 5-Hydroxytryptophol (MNXM8173; chebi:89825), C10H11NO2, charge 0, SMILES OCCC1=CNC2=CC=C(O)C=C12

The same reaction in each source database:
- BiGG: 5-hydroxytryptophol [model boundary] = 5-hydroxytryptophol [extracellular]

Names: Exchange of 5-Hydroxytryptophol

Source identifiers: BiGG EX_CE1918_e
MetaNetX MNXR156433
